Text mining of the figure suggests these Homo sapiens genes: PTGS2, TNF, IL1B, CCL2, CCL5, IL6

Caption: Downstream effect analysis of molecules downstream ACE2 and upstream of the NISP in the network connectivity pathway map of ACE2’s downstream effects of simulated SARS-CoV-2 infection on predicted activity of SNCA and PD. Downstream effect analysis was performed on the intermediary, computing an overall p-value of 0.000027 and an overall z-score of −4.199345911
Paper: Meta-Analysis of the Mechanisms Underlying COVID-19 Modulation of Parkinson’s Disease. Jonathan Zhang, et al. Int J Mol Sci. 2023 Sep;24(17). PMC10487929, F11
Pathway figure: Downstream effect analysis of molecules downstream ACE2 and upstream of the NISP in the network connectivity pathway map of ACE2’s downstream effects of simulated SARS-CoV-2 infection on predicted activity of SNCA and PD
